Model of the molecular mechanisms involved in LRRK2 gene silencing in proliferation, migration, and apoptosis in TC cells
Downregulated LRRK2 gene expression inhibits proliferation and migration while promoting the apoptosis of thyroid cancer cells by inhibiting activation of the JNK signaling pathway. Zheng-Cai Jiang, et al. Int J Oncol. 2019 Jul;55(1):21-34. PMC6561619, F10

Model of the molecular mechanisms involved in LRRK2 gene silencing in proliferation, migration, and apoptosis in TC cells. LRRK2 is upregulated with inhibition of the JNK pathway in TC cells. Downregulated LRRK2 exerts its inactivation effect on the JNK signaling pathway, successively promoting cell growth and enhancing apoptosis and cell cycle arrest in TC cells. LRRK2, leucine-rich repeat kinase 2; TC, thyroid cancer; JNK, p-JNK, phospho-c-Jun N-terminal kinase; c-JNK, c-Jun N-terminal kinase; MMP-9, matrix metalloproteinase-9; CDK4, cyclin-dependent kinase 4; Bcl-2, B-cell lymphoma-2; Bax, Bcl-2-associated X.

Text mining of the figure suggests these Homo sapiens genes: LRRK2, BAX, CDK4
Text mining of the figure suggests these Mus musculus genes: Lrrk2, Bax, Cdk4
